GABRA4+GABRB2+GABRD
Organism: Homo sapiens
Identifier: complex of O14764_P47870_P48169

Regulation collected from pathway and interaction resources:
GAD1+SLC32A1 complex acts on GABRA4+GABRB2+GABRD [CellChatDB, CellPhoneDB; PMID 23038269, 34417930]
GAD1+SLC6A1 complex acts on GABRA4+GABRB2+GABRD [CellChatDB, CellPhoneDB; PMID 23038269, 34417930]
GAD1+SLC6A11 complex acts on GABRA4+GABRB2+GABRD [CellChatDB, CellPhoneDB; PMID 23038269, 34417930]
GAD1+SLC6A12 complex acts on GABRA4+GABRB2+GABRD [CellChatDB, CellPhoneDB; PMID 23038269, 34417930]
GAD1+SLC6A13 complex acts on GABRA4+GABRB2+GABRD [CellChatDB, CellPhoneDB; PMID 23038269, 34417930]
GAD1+SLC6A6 complex acts on GABRA4+GABRB2+GABRD [CellChatDB, CellPhoneDB; PMID 23038269, 34417930]
GAD1+SLC6A8 complex acts on GABRA4+GABRB2+GABRD [CellChatDB, CellPhoneDB; PMID 23038269, 34417930]
GAD2+SLC32A1 complex acts on GABRA4+GABRB2+GABRD [CellChatDB, CellPhoneDB; PMID 23038269, 34417930]
GAD2+SLC6A1 complex acts on GABRA4+GABRB2+GABRD [CellChatDB, CellPhoneDB; PMID 23038269, 34417930]
GAD2+SLC6A11 complex acts on GABRA4+GABRB2+GABRD [CellChatDB, CellPhoneDB; PMID 23038269, 34417930]
GAD2+SLC6A12 complex acts on GABRA4+GABRB2+GABRD [CellChatDB, CellPhoneDB; PMID 23038269, 34417930]
GAD2+SLC6A13 complex acts on GABRA4+GABRB2+GABRD [CellChatDB, CellPhoneDB; PMID 23038269, 34417930]
GAD2+SLC6A6 complex acts on GABRA4+GABRB2+GABRD [CellChatDB, CellPhoneDB; PMID 23038269, 34417930]
GAD2+SLC6A8 complex acts on GABRA4+GABRB2+GABRD [CellChatDB, CellPhoneDB; PMID 23038269, 34417930]
CAV3+DAG1+DMD+DTNA+DTNB+LAMA2+NOS1+SGCA+SGCB+SGCD+SGCG+SNTA1+SNTB1+SNTB2+SNTG1+SNTG2 complex activates GABRA4+GABRB2+GABRD [SIGNOR; PMID 22626542]

Intercellular roles and location: cell surface, ion channel, plasma membrane, receptor, transmembrane, transporter